Pathway: riboflavin biosynthesis
Organism: Mannheimia succiniciproducens (strain KCTC 0769BP / MBEL55E)

Class: Cofactor biosynthesis

Sub-pathway: 2-hydroxy-3-oxobutyl phosphate from D-ribulose 5-phosphate
Step 1 of 1: 3,4-dihydroxy-2-butanone 4-phosphate synthase, gene ribB (MS0172), UniProt Q65W81, EC 4.1.99.12
  D-ribulose 5-phosphate = (2S)-2-hydroxy-3-oxobutyl phosphate + formate + H(+) [RHEA:18457]
  Cofactors: Mg(2+), Mn(2+)
  Function: Catalyzes the conversion of D-ribulose 5-phosphate to formate and 3,4-dihydroxy-2-butanone 4-phosphate.
  Evidence for the pathway: by sequence model

Sub-pathway: 5-amino-6-(D-ribitylamino)uracil from GTP
Step 1 of 4: GTP cyclohydrolase-2, gene ribA (MS1533), UniProt Q65SC0, EC 3.5.4.25
  GTP + 4 H2O = 2,5-diamino-6-hydroxy-4-(5-phosphoribosylamino)-pyrimidine + formate + 2 phosphate + 3 H(+) [RHEA:23704]
  Cofactors: Zn(2+)
  Evidence for the pathway: by sequence model

Sub-pathway: riboflavin from 2-hydroxy-3-oxobutyl phosphate and 5-amino-6-(D-ribitylamino)uracil
Step 1 of 2: 6,7-dimethyl-8-ribityllumazine synthase, gene ribH (MS0976), UniProt Q65TX7, EC 2.5.1.78
  (2S)-2-hydroxy-3-oxobutyl phosphate + 5-amino-6-(D-ribitylamino)uracil = 6,7-dimethyl-8-(1-D-ribityl)lumazine + phosphate + 2 H2O + H(+) [RHEA:26152]
  Function: Catalyzes the formation of 6,7-dimethyl-8-ribityllumazine by condensation of 5-amino-6-(D-ribitylamino)uracil with 3,4-dihydroxy-2-butanone 4-phosphate. This is the penultimate step in the biosynthesis of riboflavin.
  Evidence for the pathway: by sequence model
